benzoquinone imine and acylglucuronide metabolites leads to Immune cell activation
Key event relationship 2194, AOP-Wiki
Upstream event: benzoquinone imine and acylglucuronide metabolites
Downstream event: Immune cell activation

Part of:
- Immune mediated hepatitis (AOP 362)